Curated chemical-gene interactions, Comparative Toxicogenomics Database
Organism: Homo sapiens

The compound binds to protein:
- ALB, BTK, HBB (PMID 26675335)

Compound: methylsulfonyl benzothiazole (MeSH C576094)
